Curated chemical-gene interactions, Comparative Toxicogenomics Database
Organism: Mus musculus

The compound results in increased expression of mRNA:
- Cyp1a2, Cyp3a11, Cyp4a14, Gsta1, Sult3a1, Ugt1a6a, Ugt2b34, Ugt2b36 (PMID 22496397)
- Gsta4, Gstm1, Gstm2, Gstm3, Gstm4, Mgst3 (PMID 18723825)
- Abcc2, Abcc3, Abcc4, Abcc5, Abcc6 (PMID 15833929)
- Ces1g, Ces2b, Ces2c (PMID 22429928)
- Gstp1, UGT1A, Ugt1a6a (PMID 15374950)
- Aldh1a1, Aldh1a7 (PMID 17998271)
- Nqo1, Slco2b1 (PMID 15919853)
- Ugt1a1, Ugt1a5 (PMID 19144771)
- Ces1g (PMID 30114225)
- Cyp2b10 (PMID 17627975)
- Cyp4a10 (PMID 25689681)
- Txnrd1 (PMID 16451816)

The compound results in increased expression of protein:
- Gsta1, Gsta2, Gsta4, Nqo1 (PMID 11309284)

The compound results in decreased expression of mRNA:
- Slco1a1 (PMID 15919853)
- Ugt2a3 (PMID 22496397)
- Ugt2b1 (PMID 19144771)

The compound affects the activity of protein:
- Nfe2l2 (PMID 11309284)

The compound results in increased activity of protein:
- Nfe2l2 (PMID 30114225)

The compound metabolite results in increased expression of protein:
- Nqo1 (PMID 19785463)

Interactions in context:
- [Lithocholic Acid co-treated with the compound] results in increased expression of ABCC1 protein (PMID 18032408)
- [Lithocholic Acid co-treated with the compound] results in increased expression of ABCC2 protein (PMID 18032408)
- [the compound results in increased activity of NFE2L2 protein] which results in increased expression of ABCC2 mRNA (PMID 15833929)
- NFE2L2 protein affects the reaction [the compound results in increased expression of ABCC3 mRNA] (PMID 22496397)
- NFE2L2 protein promotes the reaction [the compound results in increased expression of ABCC3 mRNA] (PMID 30114225)
- [the compound results in increased activity of NFE2L2 protein] which results in increased expression of ABCC3 mRNA (PMID 15833929, 22496397)
- [Lithocholic Acid co-treated with the compound] results in increased expression of ABCC4 protein (PMID 18032408)
- NFE2L2 protein affects the reaction [the compound results in increased expression of ABCC4 mRNA] (PMID 22496397)
- [the compound results in increased activity of NFE2L2 protein] which results in increased expression of ABCC4 mRNA (PMID 15833929, 22496397)
- [Lithocholic Acid co-treated with the compound] results in increased expression of ABCC5 protein (PMID 18032408)
- [the compound results in increased activity of NFE2L2 protein] which results in increased expression of ABCC5 mRNA (PMID 15833929)
- [the compound results in increased activity of NFE2L2 protein] which results in increased expression of ABCC6 mRNA (PMID 15833929)
- [the compound co-treated with NFE2L2 protein mutant form] affects the expression of ABCG5 mRNA (PMID 22496397)
- the compound affects the reaction [trigonelline affects the reaction [INS2 protein affects the expression of ACE mRNA]] (PMID 29211853)
- the compound affects the reaction [trigonelline affects the reaction [INS2 protein affects the expression of ACE protein]] (PMID 29211853)
- the compound affects the reaction [trigonelline affects the reaction [INS2 protein affects the expression of ACE2 mRNA]] (PMID 29211853)
- the compound affects the reaction [trigonelline affects the reaction [INS2 protein affects the expression of ACE2 protein]] (PMID 29211853)
- the compound affects the reaction [trigonelline affects the reaction [INS2 protein affects the expression of AGT mRNA]] (PMID 29211853)
- the compound affects the reaction [trigonelline affects the reaction [INS2 protein affects the expression of AGT protein]] (PMID 29211853)
- NFE2L2 protein affects the reaction [the compound results in increased expression of ALDH1A1 mRNA] (PMID 22496397)
- [the compound results in increased activity of NFE2L2 protein] which results in increased expression of ALDH1A1 mRNA (PMID 22496397)
- [Lithocholic Acid co-treated with the compound] results in increased expression of BAX mRNA (PMID 19433268)
- [Lithocholic Acid co-treated with the compound] results in increased expression of BCL2L1 mRNA (PMID 19433268)
- NFE2L2 protein promotes the reaction [the compound results in increased expression of CES1 mRNA] (PMID 30114225)
- NFE2L2 protein affects the reaction [the compound results in increased expression of CES1G mRNA] (PMID 22429928)
- NFE2L2 protein affects the reaction [the compound results in increased expression of CES2C mRNA] (PMID 22429928)
- NFE2L2 protein affects the reaction [the compound results in increased expression of CYP1A2 mRNA] (PMID 22496397)
- NFE2L2 protein affects the reaction [the compound results in increased expression of GSTA1 mRNA] (PMID 22496397)
- [the compound results in increased activity of NFE2L2 protein] which results in increased expression of GSTA1 mRNA (PMID 22496397)
- NFE2L2 protein affects the reaction [the compound results in increased expression of GSTA4 mRNA] (PMID 22496397)
- [the compound results in increased activity of NFE2L2 protein] which results in increased expression of GSTA4 mRNA (PMID 22496397)
- NFE2L2 protein affects the reaction [the compound results in increased expression of GSTM1 mRNA] (PMID 22496397)
- [the compound results in increased activity of NFE2L2 protein] which results in increased expression of GSTM1 mRNA (PMID 22496397)
- NFE2L2 protein affects the reaction [the compound results in increased expression of GSTM2 mRNA] (PMID 22496397)
- [the compound results in increased activity of NFE2L2 protein] which results in increased expression of GSTM2 mRNA (PMID 22496397)
- NFE2L2 protein affects the reaction [the compound results in increased expression of GSTM3 mRNA] (PMID 22496397)
- [the compound results in increased activity of NFE2L2 protein] which results in increased expression of GSTM3 mRNA (PMID 22496397)
- NFE2L2 protein affects the reaction [the compound results in increased expression of GSTM4 mRNA] (PMID 22496397)
- [the compound results in increased activity of NFE2L2 protein] which results in increased expression of GSTM4 mRNA (PMID 22496397)
- the compound affects the reaction [trigonelline affects the reaction [INS2 protein affects the expression of MAS1 mRNA]] (PMID 29211853)
- the compound affects the reaction [trigonelline affects the reaction [INS2 protein affects the expression of MAS1 protein]] (PMID 29211853)
- the compound affects the reaction [trigonelline affects the reaction [INS2 protein affects the expression of NFE2L2 protein]] (PMID 29211853)
- the compound inhibits the reaction [trigonelline affects the reaction [INS2 protein affects the expression of NFE2L2 mRNA]] (PMID 29211853)
- [Lithocholic Acid co-treated with the compound] results in increased expression of MCL1 mRNA (PMID 19433268)
- [the compound results in increased activity of NFE2L2 protein] which results in increased expression of MGST3 mRNA (PMID 22496397)
- NFE2L2 protein affects the reaction [the compound results in increased expression of NQO1 mRNA] (PMID 22496397)
- NFE2L2 protein affects the reaction [the compound results in increased expression of SULT3A1 mRNA] (PMID 22496397)
- NFE2L2 protein affects the reaction [the compound results in increased expression of UGT1A6A mRNA] (PMID 22496397)
- NFE2L2 protein affects the reaction [the compound results in increased expression of UGT2B34 mRNA] (PMID 22496397)
- NFE2L2 protein affects the reaction [the compound results in increased expression of UGT2B36 mRNA] (PMID 22496397)
- NFE2L2 protein affects the susceptibility to the compound (PMID 19150646, 20086057)
- NFE2L2 protein promotes the reaction [the compound results in increased expression of NQO1 mRNA] (PMID 30114225)
- the compound binds to and results in increased activity of NFE2L2 protein (PMID 15919853)
- [the compound co-treated with NFE2L2 protein mutant form] results in decreased expression of UGT2B1 mRNA (PMID 22496397)
- [the compound co-treated with NFE2L2 protein mutant form] results in decreased expression of UGT2B35 mRNA (PMID 22496397)
- [the compound results in increased activity of NFE2L2 protein] which results in increased expression of NQO1 mRNA (PMID 22496397)
- the compound promotes the reaction [[Methionine deficiency co-treated with Choline deficiency] results in increased expression of NQO1 mRNA] (PMID 18488193)
- the compound inhibits the reaction [Lithocholic Acid affects the localization of and results in increased activity of NR1I3 protein] (PMID 19433268)
- the compound inhibits the reaction [Doxorubicin results in decreased expression of UCP2 protein] (PMID 29061315)
- the compound inhibits the reaction [Butylhydroxybutylnitrosamine results in decreased expression of UGT1A mRNA] (PMID 15374950)
- the compound inhibits the reaction [Butylhydroxybutylnitrosamine results in decreased expression of UGT1A6 mRNA] (PMID 15374950)
- the compound inhibits the reaction [Butylhydroxybutylnitrosamine results in decreased expression of UGT1A7 mRNA] (PMID 15374950)

Effects on cell and tissue processes:
- the compound affects the reaction [CDKN1A protein affects the reaction [Dexamethasone results in increased apoptotic process]], in Osteoblasts, Cell Line (PMID 28940008)

Compound: oltipraz (MeSH C026209)
